MNXR146386: L-sorbitol dehydrogenase (L-sorbose-producing)

Reaction: NADH (MNXM10) + alpha-L-sorbopyranose (MNXM1364097) + H(+) (MNXM1) = L-glucitol (MNXM4638) + NAD(+) (MNXM8)
Mass and charge balanced.

The same reaction in each source database:
- ModelSEED rxn09395 (L-sorbitol dehydrogenase (L-sorbose-producing); SBTD_L): NAD + D-Gulitol = NADH + H+ + L-Sorbose
